RERE (Homo sapiens): relations recorded in Comparative Toxicogenomics Database
Gene-to-gene relations here were derived automatically, often by joining two papers through a shared chemical. They need not mean that one gene acts on the other.

RERE has its expression controlled by INS [PMID 28628672]; NOG [PMID 27188386]; PPARA [PMID 19710929].
RERE has its state changed by AQP7 [PMID 11972053, 32406909]; AQP9 [PMID 11972053, 19341753, 32406909]; AS3MT [PMID 28537708, 32406909]; CTSL [PMID 23968587, 32406909]; GSTO1 [PMID 16930657, 32406909]; PNP [PMID 12928150, 19248796, 32406909]; SLCO1B1 [PMID 16479312, 32406909].
RERE is affected by 3-isobutyl-1-methyl-7H-xanthine [PMID 28628672]; Arsenic [PMID 25304211]; Arsenic Trioxide [PMID 15761015, 28318385]; FR900359 [PMID 37730182]; acrolein [PMID 32699268, 32845096]; aflatoxin B1 [PMID 27153756, 30157460]; alpha-pinene [PMID 32699268]; arsenite(3-) [PMID 32406909]; benzo[a]pyrene [PMID 27901495]; bisphenol A [PMID 22576693, 28505145, 31601247, 32145629]; bisphenol F [PMID 28628672, 31601247]; butan-1-ol [PMID 29432896]; caffeine [PMID 35688186]; copper(II) sulfate [PMID 19549813]; coumarin [PMID 35688186]; dexamethasone [PMID 28628672]; dicrotophos [PMID 28302478]; dorsomorphin [PMID 27188386]; fulvestrant [PMID 31601247]; indometacin [PMID 28628672]; methotrexate [PMID 24449571]; ozone [PMID 32699268, 32845096, 35430440]; paracetamol [PMID 21420995, 22230336, 33387578]; pirinixic acid [PMID 19710929]; quercetin [PMID 35688186].
RERE is affected by sodium arsenite [PMID 29301061]; sulindac sulfide [PMID 12734198]; sunitinib [PMID 31533062]; trichostatin A [PMID 24935251]; urethane [PMID 28818685]; valproic acid [PMID 23179753, 25979313, 26272509, 27188386, 29154799]; volatile organic compound [PMID 32699268]; xylitol [PMID 32275922].
RERE is in a complex with G3BP1.